Schematic illustration of the hormonal pathways activated by  in response to low  growth conditions
Strigolactones Are Involved in Root Response to Low Phosphate Conditions in Arabidopsis. Einav Mayzlish-Gati, et al. Plant Physiol. 2012 Nov;160(3):1329-1341. PMC3490576, F8

Schematic illustration of the hormonal pathways activated by in response to low growth conditions. Under conditions of depletion, and in response to endogenous concentrations, the pathway, through MAX2, is suggested to activate TIR1 expression and the auxin signaling pathway, and thereby regulate root development to suit those growth conditions. Another possibility is that there could also be a parallel pathway to TIR1 that involves , in a MAX2-independent pathway, which leads to partial low response at early stages. However, evidence is found to the existence of other pathways that are MAX2 independent, which may dominate low response during later stages of development.
